Protoheme biosynthesis in Chlamydia abortus (strain DSM 27085 / S26/3) (Chlamydophila abortus)

Class: Porphyrin-containing compound metabolism

Sub-pathway: protoheme from protoporphyrin-IX
Step 1 of 1: Ferrochelatase, gene hemH (CAB136), UniProt Q5L6X6, EC 4.98.1.1
  heme b + 2 H(+) = protoporphyrin IX + Fe(2+) [RHEA:22584]
  Location: Cytoplasm
  Evidence for the pathway: by sequence model
